Cyamemazine (INN)
KEGG drug D07307
Also called: Tercian (TN)

## Properties
* Formula: C19H21N3S
* Exact mass: 323.1456
* Mol weight: 323.46

## Efficacy
* Antipsychotic, Neuroleptic

## Targets
* HTR2C
* HTR2A

## Pathways of the targets
* Neuroactive ligand-receptor interaction (hsa04080)
* Serotonergic synapse (hsa04726)

## Class
* Neuropsychiatric agent
* DG03200  Antipsychotic agent
* DG01905  Phenothiazine antipsychotics

## Classification
* Anatomical Therapeutic Chemical (ATC) classification > N NERVOUS SYSTEM > N05 PSYCHOLEPTICS > N05A ANTIPSYCHOTICS > N05AA Phenothiazines with aliphatic side-chain > N05AA06 Cyamemazine
* Drug groups > Neuropsychiatric agent > DG03200  Antipsychotic agent > DG01905  Phenothiazine antipsychotics > DG00872  Cyamemazine
* Target-based classification of drugs > G Protein-coupled receptors > Rhodopsin family > Serotonin > HTR2A
* Target-based classification of drugs > G Protein-coupled receptors > Rhodopsin family > Serotonin > HTR2C

## Comment
* Phenothiazine derivative
* ATC code: N05AA06
* Chemical structure group: DG00872

## Cross-references
* CAS: 3546-03-0
* PubChem: 51091644
* LigandBox: D07307
* J-GLOBAL: J7.962F
